Drug: Theophylline (JP18)
KEGG drug D00371
Also called: Elixophyllin (TN); Quibron-t (TN); Theo-24 (TN); Theodur G (TN); Theolair (TN); Uniphyl (TN)

## Properties
- Formula: C7H8N4O2
- Exact mass: 180.0647
- Mol weight: 180.16

## Efficacy
- Bronchodilator, Phosphodiesterase inhibitor

## Diseases
- Chronic asthma

## Pathways of the targets
- Calcium signaling pathway (hsa04020)
- cGMP-PKG signaling pathway (hsa04022)
- cAMP signaling pathway (hsa04024)
- Neuroactive ligand-receptor interaction (hsa04080)
- Vascular smooth muscle contraction (hsa04270)

## Metabolism
- Enzyme: CYP1A2

## Class
- Respiratory system agent
- DG01616  Xanthine derivative
- DG01609  Xanthine-type bronchodilator
- Metabolizing enzyme substrate
- DG01892  CYP1A2 substrate

## Products
- ELIXOPHYLLIN (Nostrum Laboratories), THEO-24 (ENDO USA), THEOPHYLLINE (ATLANTIC BIOLOGICALS CORP.), THEOPHYLLINE (Ajanta Pharma USA), THEOPHYLLINE (Alembic Pharmaceuticals Limited), THEOPHYLLINE (Alembic Pharmaceuticals), THEOPHYLLINE (Amneal Pharmaceuticals NY LLC), THEOPHYLLINE (AvKARE), THEOPHYLLINE (Bionpharma Inc.,), THEOPHYLLINE (Bryant Ranch Prepack), THEOPHYLLINE (Camber Pharmaceuticals), THEOPHYLLINE (Chartwell Governmental & Specialty RX), THEOPHYLLINE (Chartwell RX), THEOPHYLLINE (Chartwell RX), THEOPHYLLINE (Cranbury Pharmaceuticals), THEOPHYLLINE (Glenmark Pharmaceuticals), THEOPHYLLINE (Glenmark Pharmaceuticals), THEOPHYLLINE (Golden State Medical Supply), THEOPHYLLINE (Harman Finochem Limited), THEOPHYLLINE (Heritage Pharmaceuticals Inc. d/b/a Avet Pharmaceuticals), THEOPHYLLINE (Leading Pharma), THEOPHYLLINE (Nostrum Laboratories), THEOPHYLLINE (Nostrum Laboratories), THEOPHYLLINE (PAI Holdings), THEOPHYLLINE (PD-Rx Pharmaceuticals), THEOPHYLLINE (PD-Rx Pharmaceuticals), THEOPHYLLINE (Rhodes Pharmaceuticals L.P.), THEOPHYLLINE (Strides Pharma Science Limited), THEOPHYLLINE (Sun Pharmaceutical Industries Limited), THEOPHYLLINE (Teva Pharmaceuticals), THEOPHYLLINE (Viona Pharmaceuticals), THEOPHYLLINE (Westminster Pharmaceuticals), THEOPHYLLINE (Zydus Lifesciences Limited)

## Classification
- Anatomical Therapeutic Chemical (ATC) classification > R RESPIRATORY SYSTEM > R03 DRUGS FOR OBSTRUCTIVE AIRWAY DISEASES > R03D OTHER SYSTEMIC DRUGS FOR OBSTRUCTIVE AIRWAY DISEASES > R03DA Xanthines > R03DA04 Theophylline
- USP drug classification > Respiratory Tract/Pulmonary Agents > Phosphodiesterase Inhibitors, Airways Disease > Theophylline
- Therapeutic category of drugs in Japan > 2  Agents affecting individual organs > 22  Respiratory organ agents > 225  Bronchodilators > 2251  Xanthines
- Classification of Japanese OTC drugs > Agents for respiratory organs > 26 Antitussives and expectorants
- Risk category of Japanese OTC drugs > First-class OTC drugs > Inorganic and organic chemicals > Theophylline
- Drug groups > Respiratory system agent > DG01616  Xanthine derivative > DG01609  Xanthine-type bronchodilator > DG01061  Theophylline
- Drug groups > Metabolizing enzyme substrate > DG01892  CYP1A2 substrate > DG01061  Theophylline
- Target-based classification of drugs > G Protein-coupled receptors > Rhodopsin family > Adenosine > ADORA1
- Target-based classification of drugs > G Protein-coupled receptors > Rhodopsin family > Adenosine > ADORA2B
- Target-based classification of drugs > Enzymes > Hydrolases (EC3) > Phosphodiesterases > PDE
- Drugs listed in the Japanese Pharmacopoeia > Chemicals
- Drug metabolizing enzymes and transporters [br08309.html] > Drug metabolizing enzymes

## Comment
- Xanthine derivative
- Same as: C07130
- Therapeutic category: 2251
- ATC code: R03DA04
- Chemical structure group: DG01061
- Product (DG01061): D00371<JP/US>

## Cross-references
- CAS: 58-55-9
- PubChem: 7847437
- PDB-CCD: TEP[PDBj]
- LigandBox: D00371
- NIKKAJI: J2.333G
